Target: RS1
Organism: Homo sapiens
Identifier: O15537
Protein name: Retinoschisin

Regulation collected from pathway and interaction resources:
CRX (Cone-rod homeobox protein) induces transcription of RS1 [ExTRI, GEREDB, SIGNOR, TRRUST, DoRothEA confidence D; PMID 18927113, 23565263]
CREBBP (Histone lysine acetyltransferase CREBBP) induces transcription of RS1 [TRRUST; PMID 18927113]
EP300 (Histone acetyltransferase p300) induces transcription of RS1 [TRRUST; PMID 18927113]
Binding partners, no direction known: RS1 [HINT, HPRD, InnateDB; PMID 15644328, 27798099, 17804407]

Intercellular roles and location: ecm, extracellular, plasma membrane, secreted